Organism: Homo sapiens

Regulation collected from pathway and interaction resources:
1. hsa-miR-374a-3p targets the mRNA of [this gene product] [miRTarBase; PMID 32799891]

Intercellular roles and location: intracellular

Target: KLF14
Identifier: Q8TD94
Protein name: Krueppel-like factor 14